Reaction: di-trans,poly-cis-undecaprenyl diphosphate + diphosphate = IPP + di-trans,poly-cis-decaprenyl diphosphate
Not balanced or not checked.
Compounds:
- di-trans,poly-cis-undecaprenyl diphosphate (MNXM1107138; seedM:cpd29584)
- diphosphate (MNXM11; chebi:33019), HO7P2, charge -3, SMILES [H]OP(=O)([O-])OP(=O)([O-])[O-]
- IPP (MNXM527455; seedM:cpd29646)
- di-trans,poly-cis-decaprenyl diphosphate (MNXM731630; seedM:cpd29583)

The same reaction in each source database:
- ModelSEED: di-trans,poly-cis-decaprenyl diphosphate + IPP = PPi + 3 H+ + di-trans,poly-cis-undecaprenyl diphosphate

Names: di-trans-poly-cis-decaprenylcistransferase; DECAPCISTRANSFER-RXN.c; bactoprenyl-diphosphate synthase; di-trans-poly-cis-undecaprenyl-diphosphate synthase; undecaprenyl pyrophosphate synthase; undecaprenyl-diphosphate synthase; ditrans,polycis-undecaprenyl-diphosphate synthase [(2E,6E)-farnesyl-diphosphate specific]
EC numbers: 2.5.1.31 (ditrans,polycis-undecaprenyl-diphosphate synthase [(2E,6E)-farnesyl-diphosphate specific])
Source identifiers: ModelSEED rxn27783
MetaNetX MNXR178138
